Organisms with evidence: Fagopyrum esculentum, Glycine max, Ajuga reptans, Lathyrus oleraceus
Source: MetaCyc

Steps:
1. UDP-α-D-galactose + myo-inositol => H+ + galactinol + UDP (EC 2.4.1.123)
   enzyme: UDP-galactose:myo-inositol 3-α-D-galactosyltransferase [Fagopyrum esculentum], encoded by GolS-2 (Q7XZ07); activated by Mn2+
   enzyme: galactinol synthase, gene not recorded
   enzyme: galactinol synthase [Fagopyrum esculentum], encoded by GolS-1 (Q7XZ05); activated by Mn2+
   enzyme: galactinol synthase, gene not recorded; activated by Mn2+, L-dithiothreitol
   enzyme: galactinol synthase [Glycine max], encoded by GolS
   enzyme: galactinol synthase [Ajuga reptans], encoded by GolS-1
2. galactinol + sucrose => myo-inositol + raffinose (EC 2.4.1.82)
   enzyme: raffinose synthase [Pisum sativum], encoded by RFS (Q8VWN6); inhibited by myo-inositol (competitive), 1,5-dideoxy-1,5-imino-D-galactitol (competitive), Ni2+
   enzyme: raffinose synthase, gene not recorded; inhibited by Al3+, Zn2+, Hg2+, Ag+, Mn2+
3. 2 raffinose => lychnose + sucrose (EC 2.4.1.166)
   enzyme: lychnose synthase, gene not recorded
4. 2 raffinose => isolychnose + sucrose (EC 2.4.1.166)
   no enzyme is linked to this step in the database
   follows step 2

Genes (4): GolS-2, GolS-1, GolS, RFS

Pathway name: lychnose and isolychnose biosynthesis

Identifier: PWY-6524
Pathway class: Oligosaccharide Biosynthesis
Expected taxonomic range: Caryophyllaceae
Expected taxonomic range: Caryophyllaceae
